Reaction: H2O + 2-Deoxyglucose 6-phosphate <-> Phosphate + 2-Deoxyglucose (SABIO-RK)
MetaNetX Reaction: MNXR152590

Lactococcus lactis subsp. lactis: sugar-phosphatase (EC 3.1.3.23). Source: Purification and characterization of a small membrane-associated sugar phosphate phosphatase that is allosterically activated by HPr(Ser(P)) of the phosphotransferase system in Lactococcus lactis (PMID 7622485).
  2-Deoxyglucose 6-phosphate + H2O => 2-Deoxyglucose + Phosphate
  H2O + 2-Deoxyglucose 6-phosphate => Phosphate + 2-Deoxyglucose; activated by HPr S46A
  H2O + 2-Deoxyglucose 6-phosphate => Phosphate + 2-Deoxyglucose; activated by HPr S46D